Relations of Homo sapiens TFF3 in Comparative Toxicogenomics Database, through Pathway Commons

TFF3 is affected by 17beta-estradiol [PMID 16202921, 16474171, 17404688, 19167446, 19619570]; 2,3,7,8-tetrachlorodibenzodioxine [PMID 19619570]; 2-(2-amino-3-methoxyphenyl)chromen-4-one [PMID 30854615]; 4-hydroxyphenyl retinamide [PMID 15958647, 16671099]; Arsenic [PMID 36861143]; Enterolactone [PMID 19167446]; Resveratrol [PMID 19167446]; SB 203580 [PMID 30854615]; adenine [PMID 30854615]; benzo[a]pyrene [PMID 21964900, 22316170, 26238291, 27901495, 32417428]; benzo[e]pyrene [PMID 30157460]; bis(2-ethylhexyl) phthalate [PMID 34801851]; bisphenol A [PMID 16474171, 30816183, 32528016]; coumestrol [PMID 19167446]; cytarabine [PMID 21198554]; deoxynivalenol [PMID 30854615]; dicrotophos [PMID 28302478]; enilconazole [PMID 32201337]; fulvestrant [PMID 16202921]; gamma-linolenic acid [PMID 20664735]; genistein [PMID 16474171, 32186404]; hydrogen peroxide [PMID 20044591]; menadione [PMID 20044591]; methapyrilene [PMID 30157460]; paracetamol [PMID 26690555].
TFF3 is affected by polychlorobiphenyl [PMID 16474171]; progesterone [PMID 17404688]; propanal [PMID 26079696]; raloxifene hydrochloride [PMID 16202921]; silicon dioxide [PMID 25895662]; sodium arsenite [PMID 17077188, 29301061]; sulindac sulfide [PMID 16184548]; tamoxifen [PMID 16202921]; tetrathiomolybdate(2-) [PMID 37290678]; tris(2-butoxyethyl) phosphate [PMID 29024780]; valproic acid [PMID 29154799]; zearalenone [PMID 28965971].